Organism: Homo sapiens
Source: CollecTRI2
Regulator class: other regulator or complex
Content: signed links from curated resources and from text mining of abstracts (ExTRI2); counts in brackets are statements of an increase or a decrease

Activated targets (1):
- CTNNB1 (catenin beta 1): SIGNOR (4 up, 0 down); PMID 32685004

Regulator: MYH9 (myosin heavy chain 9)
